EC 1.5.1.6, formyltetrahydrofolate dehydrogenase (SABIO-RK enzyme)
Other names: 10-formyltetrahydrofolate:NADP+ oxidoreductase; 10-formyl tetrahydrofolate:NADP oxidoreductase; 10-formyl-H2PtGlu:NADP oxidoreductase; 10-formyl-H4folate dehydrogenase; N10-formyltetrahydrofolate dehydrogenase; 10-formyltetrahydrofolate dehydrogenase
Class: Oxidoreductases > Acting on the CH-NH group of donors > With NAD(+) or NADP(+) as acceptor

Reactions measured:
- H2O + NADP+ + 10-Formyltetrahydrofolate <-> H+ + NADPH + CO2 + 5,6,7,8-Tetrahydrofolate
- H2O + NADP+ + Propanal <-> H+ + NADPH + Propanoate
- H2O + NADP+ + 10-Formyl-5,8-dideazafolate <-> H+ + NADPH + CO2 + 5,8-Dideazafolate